Reactions and enzymes of one metabolic pathway
- argininosuccinate synthase (EC 6.3.4.5) [Homo sapiens ASS1; Mus musculus Ass1; Saccharomyces cerevisiae S288C ARG1; Escherichia coli K-12 argG; Arabidopsis thaliana At4g24830; Bacillus subtilis subsp. subtilis str. 168 argG]: ATP + L-citrulline + L-aspartate = AMP + diphosphate + 2-(Nomega-L-arginino)succinate
   note: natural substrates
   ids: KEGG R01954; MetaCyc ARGSUCCINSYN-RXN; SABIO-RK 572; BRENDA BR142,BS408483
- carbamoyl-phosphate synthase (ammonia) (EC 6.3.4.16) [Homo sapiens CPS1, CAD; Mus musculus Cps1, Cad; Saccharomyces cerevisiae S288C CPA2, URA2; Escherichia coli K-12 carB; Arabidopsis thaliana CARB; Bacillus subtilis subsp. subtilis str. 168 pyrAB, carB]; carbamoyl-phosphate synthase (glutamine-hydrolysing) (EC 6.3.5.5) [Homo sapiens CAD; Mus musculus Cad; Saccharomyces cerevisiae S288C CPA1, CPA2, URA2; Escherichia coli K-12 carA, carB; Arabidopsis thaliana CARA, CARB; Bacillus subtilis subsp. subtilis str. 168 pyrAA, pyrAB, carA, carB]: 2 ATP + L-glutamine + hydrogencarbonate + H2O = 2 ADP + phosphate + L-glutamate + carbamoyl phosphate
   note: multi-step reaction (see R00256+R10948+R10949+R01395); natural substrates, multi-step reaction
   ids: KEGG R00575; MetaCyc CARBPSYN-RXN; SABIO-RK 203; BRENDA BR152
- amino-acid N-acetyltransferase (EC 2.3.1.1) [Homo sapiens NAGS; Mus musculus Nags; Saccharomyces cerevisiae S288C ARG7, ARG2; Escherichia coli K-12 argA; Arabidopsis thaliana At2g37500, NAGS1, NAGS2; Bacillus subtilis subsp. subtilis str. 168 argJ]; aspartate N-acetyltransferase (EC 2.3.1.17) [Homo sapiens ASPNAT; Mus musculus Aspnat]; phosphinothricin acetyltransferase (EC 2.3.1.183) [Bacillus subtilis subsp. subtilis str. 168 ywnH]; acetylglutamate kinase (EC 2.7.2.8) [Saccharomyces cerevisiae S288C ARG5,6; Escherichia coli K-12 argB; Arabidopsis thaliana NAGK; Bacillus subtilis subsp. subtilis str. 168 argB]; carbamoyl-phosphate synthase (ammonia) (EC 6.3.4.16) [Homo sapiens CPS1, CAD; Mus musculus Cps1, Cad; Saccharomyces cerevisiae S288C CPA2, URA2; Escherichia coli K-12 carB; Arabidopsis thaliana CARB; Bacillus subtilis subsp. subtilis str. 168 pyrAB, carB]: acetyl-CoA + L-glutamate = CoA + N-acetyl-L-glutamate
   note: natural substrates
   ids: KEGG R00259; MetaCyc N-ACETYLTRANSFER-RXN; SABIO-RK 764; BRENDA BR43962
- acetylornithine transaminase (EC 2.6.1.11) [Saccharomyces cerevisiae S288C ARG8; Escherichia coli K-12 argD; Arabidopsis thaliana WIN1; Bacillus subtilis subsp. subtilis str. 168 argD]; ornithine aminotransferase (EC 2.6.1.13) [Homo sapiens OAT; Mus musculus Oat; Saccharomyces cerevisiae S288C CAR2; Arabidopsis thaliana DELTA-OAT; Bacillus subtilis subsp. subtilis str. 168 rocD]: N2-acetyl-L-ornithine + 2-oxoglutarate = N-acetyl-L-glutamate 5-semialdehyde + L-glutamate
   note: natural substrates
   ids: KEGG R02283; MetaCyc ACETYLORNTRANSAM-RXN; SABIO-RK 2248; BRENDA BR48055
- N-succinylornithine carbamoyltransferase (EC 2.1.3.11); N-acetylornithine carbamoyltransferase (EC 2.1.3.9): carbamoyl phosphate + N2-acetyl-L-ornithine = phosphate + N-acetyl-L-citrulline
   note: natural substrates
   ids: KEGG R07245; MetaCyc 2.1.3.9-RXN; BRENDA BR48711
- argininosuccinate lyase (EC 4.3.2.1) [Homo sapiens ASL; Mus musculus Asl; Saccharomyces cerevisiae S288C ARG4; Escherichia coli K-12 argH; Arabidopsis thaliana At5g10920; Bacillus subtilis subsp. subtilis str. 168 argH]; adenylosuccinate lyase (EC 4.3.2.2) [Homo sapiens ADSL; Mus musculus Adsl; Saccharomyces cerevisiae S288C ADE13; Escherichia coli K-12 purB; Bacillus subtilis subsp. subtilis str. 168 purB]: 2-(Nomega-L-arginino)succinate = fumarate + L-arginine
   note: natural substrates
   ids: KEGG R01086; MetaCyc ARGSUCCINLYA-RXN; SABIO-RK 573; BRENDA BR3431
- acetylglutamate kinase (EC 2.7.2.8) [Saccharomyces cerevisiae S288C ARG5,6; Escherichia coli K-12 argB; Arabidopsis thaliana NAGK; Bacillus subtilis subsp. subtilis str. 168 argB]: ATP + N-acetyl-L-glutamate = ADP + N-acetyl-L-glutamyl 5-phosphate
   note: natural substrates
   ids: KEGG R02649; MetaCyc ACETYLGLUTKIN-RXN; SABIO-RK 2545; BRENDA BR47830
- N-acetyl-gamma-glutamyl-phosphate reductase (EC 1.2.1.38) [Saccharomyces cerevisiae S288C ARG5,6; Escherichia coli K-12 argC; Arabidopsis thaliana At2g19940; Bacillus subtilis subsp. subtilis str. 168 argC]: N-acetyl-L-glutamate 5-semialdehyde + NADP+ + phosphate = N-acetyl-L-glutamyl 5-phosphate + NADPH + H+
   note: natural substrates
   ids: KEGG R03443; MetaCyc N-ACETYLGLUTPREDUCT-RXN; BRENDA BR36780
- acetylornithine deacetylase (EC 3.5.1.16) [Escherichia coli K-12 argE; Arabidopsis thaliana At4g17830]; acetylcitrulline deacetylase (EC 3.5.1.B4): N-acetyl-L-citrulline + H2O = L-citrulline + acetate
   note: natural substrates
   ids: KEGG R09107; MetaCyc RXN-7933; BRENDA BR48939,BS394032
Gene names in square brackets are Swiss-Prot proteins with that EC number.

Pathway: L-arginine biosynthesis III (via N-acetyl-L-citrulline) (MetaCyc pathway; reactions matched in BKMS-react)